Curated chemical-gene interactions, Comparative Toxicogenomics Database
Organism: Bos taurus

Interactions in context:
- the compound inhibits the reaction [Colforsin results in increased phosphorylation of CREB1 protein] (PMID 15725338)
- the compound binds to and results in increased activity of DRD2 protein (PMID 15725338)

Compound: Quinpirole (MeSH D019257)
